tubacin
Mus musculus, Comparative Toxicogenomics Database, MeSH C474316

Interactions in context:
- tubacin affects the reaction [PDK1 protein affects the abundance of Calcium] (PMID 28887310)
- tubacin affects the reaction [PDK1 protein affects the abundance of Cyclic AMP] (PMID 28887310)
- tubacin affects the reaction [[PDK1 protein affects the susceptibility to Adenosine Triphosphate] which affects the abundance of Calcium] (PMID 28887310)
- tubacin affects the reaction [[PDK1 protein affects the susceptibility to Colforsin] which affects the abundance of Cyclic AMP] (PMID 28887310)
- tubacin inhibits the reaction [PDK1 protein affects the reaction [Thapsigargin affects the abundance of Calcium]] (PMID 28887310)

Effects on cell and tissue processes:
- tubacin affects calcium ion homeostasis, in Kidney Tubules, Proximal, Epithelial Cells, Cells, Cultured (PMID 28887310)
